Caption: The role of p53 and AKT/mTOR in cellular responses to ultraviolet (UV) radiation. UV activates both, p53 and AKT/mTOR signaling pathways. An intact p53 response in irradiated cells leads to cell cycle arrest to enable damage repair and eventually to induce apoptotic cell death when the damage is too severe and/or repair remains incomplete. Cell cycle arrest and apoptosis are negatively regulated by AKT/mTOR activity. Thus, AKT/mTOR can enforce proliferation. It also prevents autophagy, a mechanism to recycle damaged proteins or organelles that remain under the control of p53. So far, AKT/mTOR can counteract the activity of p53 in response to UV irradiation and vice versa. At last, p53 in concert with AKT/mTOR signaling can drive cells to premature senescence, an irreversible cell-cycle arrest that counteracts oncogenic transformation. Shifting the balance between p53 and AKT/mTOR signaling can determine between either cell death or survival and clonal expansion of irradiated cells.
Paper: The Role of AKT/mTOR Pathway in Stress Response to UV-Irradiation: Implication in Skin Carcinogenesis by Regulation of Apoptosis, Autophagy and Senescence. Elwira Strozyk, et al. Int J Mol Sci. 2013 Aug;14(8):15260-15285. PMC3759859, F1
Pathway figure: The role of p53 and AKT/mTOR in cellular responses to ultraviolet (UV) radiation
